Reaction: H2O + DIMBOA glucoside <-> beta-D-Glucose + DIMBOA (SABIO-RK)

Secale cereale: 4-hydroxy-7-methoxy-3-oxo-3,4-dihydro-2H-1,4-benzoxazin-2-yl glucoside beta-D-glucosidase (EC 3.2.1.182).
  H2O + DIMBOA glucoside => DIMBOA + beta-D-Glucose; pH 5.5, 30 °C; Vmax 0.004952 katal g^-1, Km(DIMBOA glucoside) 0.000617 M
Secale cereale: 4-hydroxy-7-methoxy-3-oxo-3,4-dihydro-2H-1,4-benzoxazin-2-yl glucoside beta-D-glucosidase (EC 3.2.1.182), Q9FYS3. Source: Molecular and structural characterization of hexameric beta-D-glucosidases in wheat and rye (PMID 16751439).
  DIMBOA glucoside + H2O => beta-D-Glucose + DIMBOA; tissue shoot; rate law Michaelis-Menten; recombinant; pH 5.5, 30 °C; kcat 158 s^-1, kcat/Km(DIMBOA glucoside) 1.22e+05 M^-1 s^-1, Km(DIMBOA glucoside) 0.0013 M, concentration(DIMBOA glucoside) 2e-05 to 0.01 M
  DIMBOA glucoside + H2O => DIMBOA + beta-D-Glucose; tissue shoot
  H2O + DIMBOA glucoside => DIMBOA + beta-D-Glucose; tissue shoot
  DIMBOA glucoside + H2O => beta-D-Glucose + DIMBOA; tissue shoot
Triticum aestivum: 4-hydroxy-7-methoxy-3-oxo-3,4-dihydro-2H-1,4-benzoxazin-2-yl glucoside beta-D-glucosidase (EC 3.2.1.182).
  DIMBOA glucoside + H2O => beta-D-Glucose + DIMBOA; pH 5.5, 30 °C; Km(DIMBOA glucoside) 0.000272 M, Vmax 0.0041 katal g^-1
Triticum aestivum: 4-hydroxy-7-methoxy-3-oxo-3,4-dihydro-2H-1,4-benzoxazin-2-yl glucoside beta-D-glucosidase (EC 3.2.1.182), GLU1C (Q1XH04). Source: Molecular and structural characterization of hexameric beta-D-glucosidases in wheat and rye (PMID 16751439).
  DIMBOA glucoside + H2O => DIMBOA + beta-D-Glucose; tissue shoot; rate law Michaelis-Menten; recombinant; pH 5.5, 30 °C; kcat 773 s^-1, concentration(DIMBOA glucoside) 2e-05 to 0.01 M, kcat/Km(DIMBOA glucoside) 1.979e+06 M^-1 s^-1, Km(DIMBOA glucoside) 0.00039 M
Triticum aestivum: 4-hydroxy-7-methoxy-3-oxo-3,4-dihydro-2H-1,4-benzoxazin-2-yl glucoside beta-D-glucosidase (EC 3.2.1.182), GLU1B (Q1XH05). Source: Molecular and structural characterization of hexameric beta-D-glucosidases in wheat and rye (PMID 16751439).
  DIMBOA glucoside + H2O => beta-D-Glucose + DIMBOA; tissue shoot; rate law Michaelis-Menten; recombinant; pH 5.5, 30 °C; Km(DIMBOA glucoside) 0.00029 M, kcat/Km(DIMBOA glucoside) 4.138e+06 M^-1 s^-1, concentration(DIMBOA glucoside) 2e-05 to 0.01 M, kcat 1201 s^-1
Triticum aestivum: 4-hydroxy-7-methoxy-3-oxo-3,4-dihydro-2H-1,4-benzoxazin-2-yl glucoside beta-D-glucosidase (EC 3.2.1.182), GLU1A (Q1XIR9). Source: Molecular and structural characterization of hexameric beta-D-glucosidases in wheat and rye (PMID 16751439).
  H2O + DIMBOA glucoside => DIMBOA + beta-D-Glucose; tissue shoot; rate law Michaelis-Menten; recombinant; pH 5.5, 30 °C; Km(DIMBOA glucoside) 0.00036 M, concentration(DIMBOA glucoside) 2e-05 to 0.01 M, kcat/Km(DIMBOA glucoside) 9.39e+05 M^-1 s^-1, kcat 338 s^-1
  H2O + DIMBOA glucoside => DIMBOA + beta-D-Glucose; tissue shoot
  DIMBOA glucoside + H2O => beta-D-Glucose + DIMBOA; tissue shoot
  DIMBOA glucoside + H2O => DIMBOA + beta-D-Glucose; tissue shoot
Zea mays: 4-hydroxy-7-methoxy-3-oxo-3,4-dihydro-2H-1,4-benzoxazin-2-yl glucoside beta-D-glucosidase (EC 3.2.1.182), GLU1 (P49235). Source: The aglycone specificity-determining sites are different in 2, 4-dihydroxy-7-methoxy-1,4-benzoxazin-3-one (DIMBOA)-glucosidase (Maize beta -glucosidase) and dhurrinase (Sorghum beta -glucosidase) (PMID 10748038).
  H2O + DIMBOA glucoside => DIMBOA + beta-D-Glucose; recombinant; pH 5.8, 37 °C; kcat/Km(DIMBOA glucoside) 2.976e+05 M^-1 s^-1, Km(DIMBOA glucoside) 9.8e-05 ± 1e-05 M, concentration(DIMBOA glucoside) 3.1e-05 to 0.002 M, kcat 29.16 ± 3.8 s^-1
  H2O + DIMBOA glucoside => beta-D-Glucose + DIMBOA
  DIMBOA glucoside + H2O => DIMBOA + beta-D-Glucose
  DIMBOA glucoside + H2O => beta-D-Glucose + DIMBOA
Also curated for: Secale cereale EC 3.2.1.182 4-hydroxy-7-methoxy-3-oxo-3,4-dihydro-2H-1,4-benzoxazin-2-yl glucoside beta-D-glucosidase (PMID 10773341); Triticum aestivum EC 3.2.1.182 4-hydroxy-7-methoxy-3-oxo-3,4-dihydro-2H-1,4-benzoxazin-2-yl glucoside beta-D-glucosidase (PMID 10750901).